Histidine Metabolism in Escherichia coli UMNK88
Subsystem of iUMNK88_1353, a genome-scale metabolic model of Escherichia coli UMNK88. It holds 10 reactions and 9 genes.

reaction | equation | compartment | EC | gene rule | PMID
Phosphoribosylpyrophosphate synthetase | ATP + Alpha-D-Ribose 5-phosphate <-> AMP + H+ + 5-Phospho-alpha-D-ribose 1-diphosphate | cytosol | 2.7.6.1 | prs | -
ATP phosphoribosyltransferase | ATP + 5-Phospho-alpha-D-ribose 1-diphosphate -> Diphosphate + 1-(5-Phosphoribosyl)-ATP | cytosol | 2.4.2.17 | hisG | -
Phosphoribosyl-ATP pyrophosphatase | H2O + 1-(5-Phosphoribosyl)-ATP -> H+ + Diphosphate + 1-(5-Phosphoribosyl)-AMP | cytosol | 3.6.1.31 | hisE | -
Phosphoribosyl-AMP cyclohydrolase | H2O + 1-(5-Phosphoribosyl)-AMP -> 1-(5-Phosphoribosyl)-5-[(5-phosphoribosylamino)methylideneamino]imidazole-4-carboxamide | cytosol | 3.5.4.19 | hisE | -
1-(5-phosphoribosyl)-5-[(5-phosphoribosylamino)methylideneamino)imidazole-4-carboxamide isomerase | 1-(5-Phosphoribosyl)-5-[(5-phosphoribosylamino)methylideneamino]imidazole-4-carboxamide <-> 5-[(5-phospho-1-deoxyribulos-1-ylamino)methylideneamino]-1-(5-phosphoribosyl)imidazole-4-carboxamide | cytosol | 5.3.1.16 | hisA | -
Imidazole-glycerol-3-phosphate synthase | L-Glutamine + 5-[(5-phospho-1-deoxyribulos-1-ylamino)methylideneamino]-1-(5-phosphoribosyl)imidazole-4-carboxamide -> 5-Amino-1-(5-Phospho-D-ribosyl)imidazole-4-carboxamide + D-erythro-1-(Imidazol-4-yl)glycerol 3-phosphate + L-Glutamate + H+ | cytosol | 4.1.3.-, 2.4.2.- | hisH and hisF | -
Imidazoleglycerol-phosphate dehydratase | D-erythro-1-(Imidazol-4-yl)glycerol 3-phosphate -> H2O + 3-(Imidazol-4-yl)-2-oxopropyl phosphate | cytosol | 4.2.1.19 | hisB | -
Histidinol-phosphate transaminase | L-Glutamate + 3-(Imidazol-4-yl)-2-oxopropyl phosphate -> 2-Oxoglutarate + L-Histidinol phosphate | cytosol | 2.6.1.9 | hisC | -
Histidinol-phosphatase | H2O + L-Histidinol phosphate -> L-Histidinol + Phosphate | cytosol | 3.1.3.15 | hisB | -
Histidinol dehydrogenase | H2O + L-Histidinol + 2 NAD+ -> 3 H+ + L-Histidine + 2 NADH | cytosol | 1.1.1.23 | hisD | -